3,3',5'-triiodothyronamine + iodide + A + H(+) = 3,3',5,5'-tetraiodothyronamine + AH2
Rhea reaction RHEA:83807

Left side:
- 3,3',5'-triiodothyronamine [3,3',5'-triiodothyronamine(1+)]: CHEBI:233343; formula C14H13I3NO2, charge 1; SMILES [NH3+]CCc1ccc(Oc2cc(I)c(O)c(I)c2)c(I)c1
- iodide: CHEBI:16382; formula I, charge -1; SMILES [I-]
- A [hydrogen acceptor]: CHEBI:13193; formula R, charge 0; SMILES *
- H(+) [hydron]: CHEBI:15378; formula H, charge 1; SMILES [H+]
Right side:
- 3,3',5,5'-tetraiodothyronamine [3,3',5,5'-tetraiodothyronamine(1+)]: CHEBI:233344; formula C14H12I4NO2, charge 1; SMILES [NH3+]CCc1cc(I)c(Oc2cc(I)c(O)c(I)c2)c(I)c1
- AH2 [hydrogen donor]: CHEBI:17499; formula H2R, charge 0; SMILES [H]*[H]
Reaction SMILES (left to right): [NH3+]CCC1=CC=C(OC2=CC(I)=C(O)C(I)=C2)C(I)=C1.[I-].*.[H+]>>[NH3+]CCC1=CC(I)=C(OC2=CC(I)=C(O)C(I)=C2)C(I)=C1.[H]*[H]
Status: approved, chemically balanced.

Enzymes curated in Swiss-Prot (10 proteins, 10 organisms):
- Homo sapiens (Human): DIO3, Thyroxine 5-deiodinase (P55073; physiological direction right-to-left; experimental; PMID:18339710)
- Aquarana catesbeiana (American bullfrog) (Rana catesbeiana): dio3, Thyroxine 5-deiodinase (P49898; physiological direction right-to-left; by similarity)
- Bos taurus (Bovine): DIO3, Thyroxine 5-deiodinase (Q5I3B1; physiological direction right-to-left; by similarity)
- Gallus gallus (Chicken): DIO3, Thyroxine 5-deiodinase (O42412; physiological direction right-to-left; by similarity)
- Mus musculus (Mouse): Dio3, Thyroxine 5-deiodinase (Q91ZI8; physiological direction right-to-left; by similarity)
- Ovis aries (Sheep): DIO3, Thyroxine 5-deiodinase (Q6DN07; physiological direction right-to-left; by similarity)
- Rattus norvegicus (Rat): Dio3, Thyroxine 5-deiodinase (P49897; physiological direction right-to-left; by similarity)
- Sparus aurata (Gilthead sea bream): dio3, Thyroxine 5-deiodinase (A7YD35; physiological direction right-to-left; by similarity)
- Sus scrofa (Pig): DIO3, Thyroxine 5-deiodinase (Q6QN11; physiological direction right-to-left; by similarity)
- Xenopus laevis (African clawed frog): dio3, Thyroxine 5-deiodinase (P49899; physiological direction right-to-left; by similarity)

Literature: PMID:18339710
